Cacodylic Acid (part 3 of 5)
Mus musculus, Comparative Toxicogenomics Database, MeSH D002101

- [sodium arsenate co-treated with sodium arsenite co-treated with monomethylarsonic acid co-treated with Cacodylic Acid] results in decreased expression of HSPA1A mRNA (PMID 34876320)
- OGG1 protein inhibits the reaction [Cacodylic Acid results in decreased expression of HSPA1B mRNA] (PMID 17441966)
- [sodium arsenate co-treated with sodium arsenite co-treated with monomethylarsonic acid co-treated with Cacodylic Acid] results in decreased expression of HSPA1B mRNA (PMID 34876320)
- OGG1 protein inhibits the reaction [Cacodylic Acid results in decreased expression of HSPA4L mRNA] (PMID 17441966)
- OGG1 protein inhibits the reaction [Cacodylic Acid results in decreased expression of HSPA8 mRNA] (PMID 17441966)
- [sodium arsenate co-treated with sodium arsenite co-treated with monomethylarsonic acid co-treated with Cacodylic Acid] results in decreased expression of HSPA8 mRNA (PMID 34876320)
- OGG1 protein inhibits the reaction [Cacodylic Acid results in decreased expression of HSPB1 mRNA] (PMID 17441966)
- [sodium arsenate co-treated with sodium arsenite co-treated with monomethylarsonic acid co-treated with Cacodylic Acid] results in increased expression of HSPB7 mRNA (PMID 34876320)
- OGG1 protein inhibits the reaction [Cacodylic Acid results in decreased expression of HSPH1 mRNA] (PMID 17441966)
- [sodium arsenate co-treated with sodium arsenite co-treated with monomethylarsonic acid co-treated with Cacodylic Acid] results in decreased expression of HSPH1 mRNA (PMID 34876320)
- [sodium arsenate co-treated with sodium arsenite co-treated with monomethylarsonic acid co-treated with Cacodylic Acid] results in increased expression of HVCN1 mRNA (PMID 34876320)
- [sodium arsenate co-treated with sodium arsenite co-treated with monomethylarsonic acid co-treated with Cacodylic Acid] results in increased expression of ICAM1 mRNA (PMID 34876320)
- [sodium arsenate co-treated with sodium arsenite co-treated with monomethylarsonic acid co-treated with Cacodylic Acid] results in increased expression of ICOS mRNA (PMID 34876320)
- [sodium arsenate co-treated with sodium arsenite co-treated with monomethylarsonic acid co-treated with Cacodylic Acid] results in increased expression of IFI203 mRNA (PMID 34876320)
- [sodium arsenate co-treated with sodium arsenite co-treated with monomethylarsonic acid co-treated with Cacodylic Acid] results in increased expression of IFI206 mRNA (PMID 34876320)
- [sodium arsenate co-treated with sodium arsenite co-treated with monomethylarsonic acid co-treated with Cacodylic Acid] results in increased expression of IFI208 mRNA (PMID 34876320)
- [sodium arsenate co-treated with sodium arsenite co-treated with monomethylarsonic acid co-treated with Cacodylic Acid] results in increased expression of IFI209 mRNA (PMID 34876320)
- [sodium arsenate co-treated with sodium arsenite co-treated with monomethylarsonic acid co-treated with Cacodylic Acid] results in increased expression of IFI213 mRNA (PMID 34876320)
- [sodium arsenate co-treated with sodium arsenite co-treated with monomethylarsonic acid co-treated with Cacodylic Acid] results in increased expression of IFI214 mRNA (PMID 34876320)
- [sodium arsenate co-treated with sodium arsenite co-treated with monomethylarsonic acid co-treated with Cacodylic Acid] results in increased expression of IGHA mRNA (PMID 34876320)
- [sodium arsenate co-treated with sodium arsenite co-treated with monomethylarsonic acid co-treated with Cacodylic Acid] results in increased expression of IGHD mRNA (PMID 34876320)
- [sodium arsenate co-treated with sodium arsenite co-treated with monomethylarsonic acid co-treated with Cacodylic Acid] results in increased expression of IGHG2B mRNA (PMID 34876320)
- [sodium arsenate co-treated with sodium arsenite co-treated with monomethylarsonic acid co-treated with Cacodylic Acid] results in increased expression of IGHG2C mRNA (PMID 34876320)
- [sodium arsenate co-treated with sodium arsenite co-treated with monomethylarsonic acid co-treated with Cacodylic Acid] results in increased expression of IGHM mRNA (PMID 34876320)
- [sodium arsenate co-treated with sodium arsenite co-treated with monomethylarsonic acid co-treated with Cacodylic Acid] results in increased expression of IGHV10-1 mRNA (PMID 34876320)
- [sodium arsenate co-treated with sodium arsenite co-treated with monomethylarsonic acid co-treated with Cacodylic Acid] results in increased expression of IGHV1-12 mRNA (PMID 34876320)
- [sodium arsenate co-treated with sodium arsenite co-treated with monomethylarsonic acid co-treated with Cacodylic Acid] results in increased expression of IGHV1-18 mRNA (PMID 34876320)
- [sodium arsenate co-treated with sodium arsenite co-treated with monomethylarsonic acid co-treated with Cacodylic Acid] results in increased expression of IGHV1-26 mRNA (PMID 34876320)
- [sodium arsenate co-treated with sodium arsenite co-treated with monomethylarsonic acid co-treated with Cacodylic Acid] results in increased expression of IGHV1-39 mRNA (PMID 34876320)
- [sodium arsenate co-treated with sodium arsenite co-treated with monomethylarsonic acid co-treated with Cacodylic Acid] results in increased expression of IGHV1-54 mRNA (PMID 34876320)
- [sodium arsenate co-treated with sodium arsenite co-treated with monomethylarsonic acid co-treated with Cacodylic Acid] results in decreased expression of IGHV1-58 mRNA (PMID 34876320)
- [sodium arsenate co-treated with sodium arsenite co-treated with monomethylarsonic acid co-treated with Cacodylic Acid] results in increased expression of IGHV1-59 mRNA (PMID 34876320)
- [sodium arsenate co-treated with sodium arsenite co-treated with monomethylarsonic acid co-treated with Cacodylic Acid] results in increased expression of IGHV1-64 mRNA (PMID 34876320)
- [sodium arsenate co-treated with sodium arsenite co-treated with monomethylarsonic acid co-treated with Cacodylic Acid] results in increased expression of IGHV1-72 mRNA (PMID 34876320)
- [sodium arsenate co-treated with sodium arsenite co-treated with monomethylarsonic acid co-treated with Cacodylic Acid] results in increased expression of IGHV1-75 mRNA (PMID 34876320)
- [sodium arsenate co-treated with sodium arsenite co-treated with monomethylarsonic acid co-treated with Cacodylic Acid] results in decreased expression of IGHV1-78 mRNA (PMID 34876320)
- [sodium arsenate co-treated with sodium arsenite co-treated with monomethylarsonic acid co-treated with Cacodylic Acid] results in increased expression of IGHV1-80 mRNA (PMID 34876320)
- [sodium arsenate co-treated with sodium arsenite co-treated with monomethylarsonic acid co-treated with Cacodylic Acid] affects the expression of IGHV1-81 mRNA (PMID 34876320)
- [sodium arsenate co-treated with sodium arsenite co-treated with monomethylarsonic acid co-treated with Cacodylic Acid] results in increased expression of IGHV2-9 mRNA (PMID 34876320)
- [sodium arsenate co-treated with sodium arsenite co-treated with monomethylarsonic acid co-treated with Cacodylic Acid] results in decreased expression of IGHV3-5 mRNA (PMID 34876320)
- [sodium arsenate co-treated with sodium arsenite co-treated with monomethylarsonic acid co-treated with Cacodylic Acid] results in increased expression of IGHV3-6 mRNA (PMID 34876320)
- [sodium arsenate co-treated with sodium arsenite co-treated with monomethylarsonic acid co-treated with Cacodylic Acid] results in increased expression of IGHV3-8 mRNA (PMID 34876320)
- [sodium arsenate co-treated with sodium arsenite co-treated with monomethylarsonic acid co-treated with Cacodylic Acid] results in decreased expression of IGHV4-1 mRNA (PMID 34876320)
- [sodium arsenate co-treated with sodium arsenite co-treated with monomethylarsonic acid co-treated with Cacodylic Acid] results in increased expression of IGHV5-17 mRNA (PMID 34876320)
- [sodium arsenate co-treated with sodium arsenite co-treated with monomethylarsonic acid co-treated with Cacodylic Acid] results in increased expression of IGHV5-9 mRNA (PMID 34876320)
- [sodium arsenate co-treated with sodium arsenite co-treated with monomethylarsonic acid co-treated with Cacodylic Acid] results in increased expression of IGHV5-9-1 mRNA (PMID 34876320)
- [sodium arsenate co-treated with sodium arsenite co-treated with monomethylarsonic acid co-treated with Cacodylic Acid] results in decreased expression of IGHV6-3 mRNA (PMID 34876320)
- [sodium arsenate co-treated with sodium arsenite co-treated with monomethylarsonic acid co-treated with Cacodylic Acid] results in increased expression of IGHV7-3 mRNA (PMID 34876320)
- [sodium arsenate co-treated with sodium arsenite co-treated with monomethylarsonic acid co-treated with Cacodylic Acid] results in increased expression of IGHV8-12 mRNA (PMID 34876320)
- [sodium arsenate co-treated with sodium arsenite co-treated with monomethylarsonic acid co-treated with Cacodylic Acid] results in increased expression of IGKV10-96 mRNA (PMID 34876320)
- [sodium arsenate co-treated with sodium arsenite co-treated with monomethylarsonic acid co-treated with Cacodylic Acid] results in increased expression of IGKV1-133 mRNA (PMID 34876320)
- [sodium arsenate co-treated with sodium arsenite co-treated with monomethylarsonic acid co-treated with Cacodylic Acid] results in increased expression of IGKV2-109 mRNA (PMID 34876320)
- [sodium arsenate co-treated with sodium arsenite co-treated with monomethylarsonic acid co-treated with Cacodylic Acid] results in increased expression of IGKV4-53 mRNA (PMID 34876320)
- [sodium arsenate co-treated with sodium arsenite co-treated with monomethylarsonic acid co-treated with Cacodylic Acid] results in increased expression of IGKV4-68 mRNA (PMID 34876320)
- [sodium arsenate co-treated with sodium arsenite co-treated with monomethylarsonic acid co-treated with Cacodylic Acid] results in increased expression of IGKV4-69 mRNA (PMID 34876320)
- [sodium arsenate co-treated with sodium arsenite co-treated with monomethylarsonic acid co-treated with Cacodylic Acid] results in increased expression of IGKV4-91 mRNA (PMID 34876320)
- [sodium arsenate co-treated with sodium arsenite co-treated with monomethylarsonic acid co-treated with Cacodylic Acid] results in increased expression of IGKV6-13 mRNA (PMID 34876320)
- [sodium arsenate co-treated with sodium arsenite co-treated with monomethylarsonic acid co-treated with Cacodylic Acid] results in decreased expression of IGKV6-14 mRNA (PMID 34876320)
- [sodium arsenate co-treated with sodium arsenite co-treated with monomethylarsonic acid co-treated with Cacodylic Acid] results in increased expression of IGKV6-17 mRNA (PMID 34876320)
- [sodium arsenate co-treated with sodium arsenite co-treated with monomethylarsonic acid co-treated with Cacodylic Acid] results in increased expression of IGKV6-20 mRNA (PMID 34876320)
- [sodium arsenate co-treated with sodium arsenite co-treated with monomethylarsonic acid co-treated with Cacodylic Acid] results in increased expression of IGLC2 mRNA (PMID 34876320)
- [sodium arsenate co-treated with sodium arsenite co-treated with monomethylarsonic acid co-treated with Cacodylic Acid] results in increased expression of IKZF1 mRNA (PMID 34876320)
- [sodium arsenate co-treated with sodium arsenite co-treated with monomethylarsonic acid co-treated with Cacodylic Acid] results in increased expression of IL10RA mRNA (PMID 34876320)
- [sodium arsenate co-treated with sodium arsenite co-treated with monomethylarsonic acid co-treated with Cacodylic Acid] results in increased expression of IL13RA2 mRNA (PMID 34876320)
- [sodium arsenate co-treated with sodium arsenite co-treated with monomethylarsonic acid co-treated with Cacodylic Acid] results in increased expression of IL20RB mRNA (PMID 34876320)
- [sodium arsenate co-treated with sodium arsenite co-treated with monomethylarsonic acid co-treated with Cacodylic Acid] results in increased expression of IL21R mRNA (PMID 34876320)
- [sodium arsenate co-treated with sodium arsenite co-treated with monomethylarsonic acid co-treated with Cacodylic Acid] results in increased expression of IL22RA2 mRNA (PMID 34876320)
- [sodium arsenate co-treated with sodium arsenite co-treated with monomethylarsonic acid co-treated with Cacodylic Acid] results in increased expression of IL27RA mRNA (PMID 34876320)
- [sodium arsenate co-treated with sodium arsenite co-treated with monomethylarsonic acid co-treated with Cacodylic Acid] results in increased expression of IL36B mRNA (PMID 34876320)
- [sodium arsenate co-treated with sodium arsenite co-treated with monomethylarsonic acid co-treated with Cacodylic Acid] results in increased expression of IL5RA mRNA (PMID 34876320)
- [sodium arsenate co-treated with sodium arsenite co-treated with monomethylarsonic acid co-treated with Cacodylic Acid] results in increased expression of IL7R mRNA (PMID 34876320)
- [sodium arsenate co-treated with sodium arsenite co-treated with monomethylarsonic acid co-treated with Cacodylic Acid] results in increased expression of IL9R mRNA (PMID 34876320)
- [sodium arsenate co-treated with sodium arsenite co-treated with monomethylarsonic acid co-treated with Cacodylic Acid] results in increased expression of INSIG1 mRNA (PMID 34876320)
- [sodium arsenate co-treated with sodium arsenite co-treated with monomethylarsonic acid co-treated with Cacodylic Acid] results in increased expression of IRF4 mRNA (PMID 34876320)
- [sodium arsenate co-treated with sodium arsenite co-treated with monomethylarsonic acid co-treated with Cacodylic Acid] results in decreased expression of ITGA10 mRNA (PMID 34876320)
- [sodium arsenate co-treated with sodium arsenite co-treated with monomethylarsonic acid co-treated with Cacodylic Acid] results in increased expression of ITGA8 mRNA (PMID 34876320)
- [sodium arsenate co-treated with sodium arsenite co-treated with monomethylarsonic acid co-treated with Cacodylic Acid] results in increased expression of ITGAL mRNA (PMID 34876320)
- [sodium arsenate co-treated with sodium arsenite co-treated with monomethylarsonic acid co-treated with Cacodylic Acid] results in decreased expression of ITGB2L mRNA (PMID 34876320)
- [sodium arsenate co-treated with sodium arsenite co-treated with monomethylarsonic acid co-treated with Cacodylic Acid] results in increased expression of ITGB8 mRNA (PMID 34876320)
- [sodium arsenate co-treated with sodium arsenite co-treated with monomethylarsonic acid co-treated with Cacodylic Acid] results in increased expression of ITPRIPL2 mRNA (PMID 34876320)
- [sodium arsenate co-treated with sodium arsenite co-treated with monomethylarsonic acid co-treated with Cacodylic Acid] results in increased expression of IZUMO1R mRNA (PMID 34876320)
- [sodium arsenate co-treated with sodium arsenite co-treated with monomethylarsonic acid co-treated with Cacodylic Acid] results in increased expression of KCNG1 mRNA (PMID 34876320)
- [sodium arsenate co-treated with sodium arsenite co-treated with monomethylarsonic acid co-treated with Cacodylic Acid] results in increased expression of KCNIP4 mRNA (PMID 34876320)
- [sodium arsenate co-treated with sodium arsenite co-treated with monomethylarsonic acid co-treated with Cacodylic Acid] results in decreased expression of KCNJ13 mRNA (PMID 34876320)
- [sodium arsenate co-treated with sodium arsenite co-treated with monomethylarsonic acid co-treated with Cacodylic Acid] results in decreased expression of KCNK6 mRNA (PMID 34876320)
- [sodium arsenate co-treated with sodium arsenite co-treated with monomethylarsonic acid co-treated with Cacodylic Acid] results in increased expression of KLHL30 mRNA (PMID 34876320)
- [sodium arsenate co-treated with sodium arsenite co-treated with monomethylarsonic acid co-treated with Cacodylic Acid] results in increased expression of KLHL6 mRNA (PMID 34876320)
- [sodium arsenate co-treated with sodium arsenite co-treated with monomethylarsonic acid co-treated with Cacodylic Acid] results in increased expression of KLRB1 mRNA (PMID 34876320)
- [sodium arsenate co-treated with sodium arsenite co-treated with monomethylarsonic acid co-treated with Cacodylic Acid] results in increased expression of KMO mRNA (PMID 34876320)
- OGG1 protein inhibits the reaction [Cacodylic Acid results in increased expression of KPNB1 mRNA] (PMID 17441966)
- [sodium arsenate co-treated with sodium arsenite co-treated with monomethylarsonic acid co-treated with Cacodylic Acid] results in increased expression of KRT12 mRNA (PMID 34876320)
- [sodium arsenate co-treated with sodium arsenite co-treated with monomethylarsonic acid co-treated with Cacodylic Acid] results in increased expression of KRT17 mRNA (PMID 34876320)
- [sodium arsenate co-treated with sodium arsenite co-treated with monomethylarsonic acid co-treated with Cacodylic Acid] results in increased expression of KRT27 mRNA (PMID 34876320)
- [sodium arsenate co-treated with sodium arsenite co-treated with monomethylarsonic acid co-treated with Cacodylic Acid] results in decreased expression of L3MBTL3 mRNA (PMID 34876320)
- [sodium arsenate co-treated with sodium arsenite co-treated with monomethylarsonic acid co-treated with Cacodylic Acid] results in increased expression of LAD1 mRNA (PMID 34876320)
- [sodium arsenate co-treated with sodium arsenite co-treated with monomethylarsonic acid co-treated with Cacodylic Acid] results in increased expression of LARS2 mRNA (PMID 34876320)
- [sodium arsenate co-treated with sodium arsenite co-treated with monomethylarsonic acid co-treated with Cacodylic Acid] results in increased expression of LAX1 mRNA (PMID 34876320)
- [sodium arsenate co-treated with sodium arsenite co-treated with monomethylarsonic acid co-treated with Cacodylic Acid] results in increased expression of LCP1 mRNA (PMID 34876320)
- [sodium arsenate co-treated with sodium arsenite co-treated with monomethylarsonic acid co-treated with Cacodylic Acid] results in increased expression of LDLR mRNA (PMID 34876320)
- [sodium arsenate co-treated with sodium arsenite co-treated with monomethylarsonic acid co-treated with Cacodylic Acid] results in increased expression of LEF1 mRNA (PMID 34876320)
- [sodium arsenate co-treated with sodium arsenite co-treated with monomethylarsonic acid co-treated with Cacodylic Acid] results in increased expression of LGALS2 mRNA (PMID 34876320)
- [sodium arsenate co-treated with sodium arsenite co-treated with monomethylarsonic acid co-treated with Cacodylic Acid] results in decreased expression of LHFPL2 mRNA (PMID 34876320)
- [sodium arsenate co-treated with sodium arsenite co-treated with monomethylarsonic acid co-treated with Cacodylic Acid] results in increased expression of LIPC mRNA (PMID 34876320)
- [sodium arsenate co-treated with sodium arsenite co-treated with monomethylarsonic acid co-treated with Cacodylic Acid] results in decreased expression of LPCAT4 mRNA (PMID 34876320)
- [sodium arsenate co-treated with sodium arsenite co-treated with monomethylarsonic acid co-treated with Cacodylic Acid] results in increased expression of LPXN mRNA (PMID 34876320)
- [sodium arsenate co-treated with sodium arsenite co-treated with monomethylarsonic acid co-treated with Cacodylic Acid] results in increased expression of LRRC31 mRNA (PMID 34876320)
- [sodium arsenate co-treated with sodium arsenite co-treated with monomethylarsonic acid co-treated with Cacodylic Acid] results in increased expression of LRRK2 mRNA (PMID 34876320)
- [sodium arsenate co-treated with sodium arsenite co-treated with monomethylarsonic acid co-treated with Cacodylic Acid] results in increased expression of LSS mRNA (PMID 34876320)
- [sodium arsenate co-treated with sodium arsenite co-treated with monomethylarsonic acid co-treated with Cacodylic Acid] results in increased expression of LTA mRNA (PMID 34876320)
- [sodium arsenate co-treated with sodium arsenite co-treated with monomethylarsonic acid co-treated with Cacodylic Acid] results in increased expression of LTB mRNA (PMID 34876320)
- [sodium arsenate co-treated with sodium arsenite co-treated with monomethylarsonic acid co-treated with Cacodylic Acid] results in increased expression of LTB4R2 mRNA (PMID 34876320)
- [sodium arsenate co-treated with sodium arsenite co-treated with monomethylarsonic acid co-treated with Cacodylic Acid] results in increased expression of LY6D mRNA (PMID 34876320)
- [sodium arsenate co-treated with sodium arsenite co-treated with monomethylarsonic acid co-treated with Cacodylic Acid] results in increased expression of LY6G mRNA (PMID 34876320)
- [sodium arsenate co-treated with sodium arsenite co-treated with monomethylarsonic acid co-treated with Cacodylic Acid] results in decreased expression of LY6G6C mRNA (PMID 34876320)
- [sodium arsenate co-treated with sodium arsenite co-treated with monomethylarsonic acid co-treated with Cacodylic Acid] results in increased expression of LY9 mRNA (PMID 34876320)
- [sodium arsenate co-treated with sodium arsenite co-treated with monomethylarsonic acid co-treated with Cacodylic Acid] results in increased expression of LYL1 mRNA (PMID 34876320)
- [sodium arsenate co-treated with sodium arsenite co-treated with monomethylarsonic acid co-treated with Cacodylic Acid] results in increased expression of LYZ1 mRNA (PMID 34876320)
- [sodium arsenate co-treated with sodium arsenite co-treated with monomethylarsonic acid co-treated with Cacodylic Acid] results in increased expression of MAP3K19 mRNA (PMID 34876320)
- [sodium arsenate co-treated with sodium arsenite co-treated with monomethylarsonic acid co-treated with Cacodylic Acid] results in increased expression of MAP3K9 mRNA (PMID 34876320)
- [sodium arsenate co-treated with sodium arsenite co-treated with monomethylarsonic acid co-treated with Cacodylic Acid] results in increased expression of MAP4K1 mRNA (PMID 34876320)
- [sodium arsenate co-treated with sodium arsenite co-treated with monomethylarsonic acid co-treated with Cacodylic Acid] results in decreased expression of MAPK15 mRNA (PMID 34876320)
- [sodium arsenate co-treated with sodium arsenite co-treated with monomethylarsonic acid co-treated with Cacodylic Acid] results in decreased expression of MCHR1 mRNA (PMID 34876320)
- [sodium arsenate co-treated with sodium arsenite co-treated with monomethylarsonic acid co-treated with Cacodylic Acid] results in decreased expression of MCPT1 mRNA (PMID 34876320)
- [sodium arsenate co-treated with sodium arsenite co-treated with monomethylarsonic acid co-treated with Cacodylic Acid] results in decreased expression of MCPT2 mRNA (PMID 34876320)
- [sodium arsenate co-treated with sodium arsenite co-treated with monomethylarsonic acid co-treated with Cacodylic Acid] results in increased expression of MEF2C mRNA (PMID 34876320)
- [sodium arsenate co-treated with sodium arsenite co-treated with monomethylarsonic acid co-treated with Cacodylic Acid] results in increased expression of MEIOC mRNA (PMID 34876320)
- [sodium arsenate co-treated with sodium arsenite co-treated with monomethylarsonic acid co-treated with Cacodylic Acid] results in decreased expression of MEXIS mRNA (PMID 34876320)
- [sodium arsenate co-treated with sodium arsenite co-treated with monomethylarsonic acid co-treated with Cacodylic Acid] results in increased expression of MFGE8 mRNA (PMID 34876320)
- [sodium arsenate co-treated with sodium arsenite co-treated with monomethylarsonic acid co-treated with Cacodylic Acid] results in decreased expression of MFSD12 mRNA (PMID 34876320)
- [sodium arsenate co-treated with sodium arsenite co-treated with monomethylarsonic acid co-treated with Cacodylic Acid] results in decreased expression of MFSD2B mRNA (PMID 34876320)
- [sodium arsenate co-treated with sodium arsenite co-treated with monomethylarsonic acid co-treated with Cacodylic Acid] results in decreased expression of MIR145A mRNA (PMID 34876320)
- [sodium arsenate co-treated with sodium arsenite co-treated with monomethylarsonic acid co-treated with Cacodylic Acid] results in increased expression of MIR155HG mRNA (PMID 34876320)
- [sodium arsenate co-treated with sodium arsenite co-treated with monomethylarsonic acid co-treated with Cacodylic Acid] results in decreased expression of MIR192 mRNA (PMID 34876320)
- [sodium arsenate co-treated with sodium arsenite co-treated with monomethylarsonic acid co-treated with Cacodylic Acid] results in decreased expression of MKX mRNA (PMID 34876320)
- OGG1 protein inhibits the reaction [Cacodylic Acid results in increased expression of MMP13 mRNA] (PMID 17441966)
- [sodium arsenate co-treated with sodium arsenite co-treated with monomethylarsonic acid co-treated with Cacodylic Acid] results in increased expression of MNDAL mRNA (PMID 34876320)
- [sodium arsenate co-treated with sodium arsenite co-treated with monomethylarsonic acid co-treated with Cacodylic Acid] results in decreased expression of MPTX2 mRNA (PMID 34876320)
- [sodium arsenate co-treated with sodium arsenite co-treated with monomethylarsonic acid co-treated with Cacodylic Acid] results in decreased expression of MROH6 mRNA (PMID 34876320)
- [sodium arsenate co-treated with sodium arsenite co-treated with monomethylarsonic acid co-treated with Cacodylic Acid] results in decreased expression of MROH7 mRNA (PMID 34876320)
- [sodium arsenate co-treated with sodium arsenite co-treated with monomethylarsonic acid co-treated with Cacodylic Acid] results in increased expression of MS4A1 mRNA (PMID 34876320)
- [sodium arsenate co-treated with sodium arsenite co-treated with monomethylarsonic acid co-treated with Cacodylic Acid] results in increased expression of MS4A18 mRNA (PMID 34876320)
- [sodium arsenate co-treated with sodium arsenite co-treated with monomethylarsonic acid co-treated with Cacodylic Acid] results in increased expression of MS4A4B mRNA (PMID 34876320)
- [sodium arsenate co-treated with sodium arsenite co-treated with monomethylarsonic acid co-treated with Cacodylic Acid] results in increased expression of MS4A6B mRNA (PMID 34876320)
